SLX4: pathway-derived functional interactions
Reactome functional interaction network. Organism: Homo sapiens.

- SLX4 acts on [catalysis] ATM, BARD1, BLM, BRCA1, BRCA2, BRIP1, DNA2, EXO1, KAT5, MRE11, NBN, PALB2, RAD50, RAD51, RAD51AP1, RAD51B, RAD51C, RAD51D, RBBP8, RMI1, RMI2, SEM1, TOP3A, WRN, XRCC2, XRCC3.
- SLX4 is functionally linked, without direction, to [same complex, shared input] CENPS, CENPX, DCLRE1A, EME1, ERCC1, ERCC4, FAAP100, FAAP20, FAAP24, FAN1, FANCA, FANCB, FANCC, FANCD2, FANCE, FANCF, FANCG, FANCI, FANCL, FANCM, MUS81, RPS27A, UBA52, UBB, UBC.
- SLX4 is functionally linked, without direction, to [same complex] SLX1A.
- SLX4 is inhibited by (-) [inhibition] USP1, WDR48.